Organisms with evidence: Solanum lycopersicum, Solanum tuberosum
Source: MetaCyc

Reactions in order:
1. violaxanthin => trans-neoxanthin (EC 5.3.99.9)
   enzyme: neoxanthin synthase [Solanum lycopersicum], encoded by NSY (Solyc06g074240.1)
   enzyme: neoxanthin synthase [Solanum tuberosum], encoded by NYS (Q9M424)
2. trans-neoxanthin => 9'-cis-neoxanthin (EC 5.2.1.-)
   enzyme: neoxanthin isomerase, gene not recorded

Genes (2): NSY, NYS

This is the pathway neoxanthin biosynthesis

Identifier: PWY-6809
Pathway class: C40 Carotenoid Biosynthesis
Linked pathways: violaxanthin -> violaxanthin, antheraxanthin and zeaxanthin interconversion
Expected taxonomic range: Viridiplantae
